Graphical summary of the function and mechanism of EZH2/miR-139 axis in OC
EZH2 promotes the expression of LPA1 by mediating microRNA-139 promoter methylation to accelerate the development of ovarian cancer. Dongbo Wu, et al. Cancer Cell Int. 2020;20:551. PMC7670614, F9

The graphical summary of the function and mechanism of EZH2/miR-139 axis in OC. EZH2 down-regulates the miR-139 expression pattern by recruiting H3K27me3 to promote the miR-139 promoter methylation and activate the TGF-β pathway by up-regulating LPA1, which contributed to the progression of OC

Text mining of the figure suggests these Homo sapiens genes: EZH2, LPAR1, TGFB1, TGFB2, TGFB3
